MNXR154560: O Acetylation of Alginate 4 units acetyl coa dependent

Reaction: Polymer 5 units of D mannuronate 4 units acetylated (MNXM1094042) [side 1] + 4 CoA (MNXM727276) [side 2] = Prealginate KT2440 beta 1 4 linked copolymers of beta D mannuronic acid 5 units (MNXM1094044) [side 1] + 4 acetyl-CoA (MNXM1104266) [side 2]
Not balanced or not checked. Transport between compartments.

The same reaction in each source database:
- BiGG ALGAC4 (O Acetylation of Alginate 4 units acetyl coa dependent): 4 Coenzyme A [cytosol] + Polymer  5 units  of D mannuronate  4 units acetylated [periplasm] = 4 Acetyl-CoA [cytosol] + Prealginate KT2440   beta 1 4  linked copolymers of  beta D mannuronic acid  5 units [periplasm]
